Pathway figure: Molecular mechanisms of Notch-mediated epidermal homeostasis
Paper: Cutaneous Notch Signaling in Health and Disease. Craig Nowell, et al. Cold Spring Harb Perspect Med. 2013 Dec;3(12):a017772. PMC3839599, F3

Caption: Molecular mechanisms of Notch-mediated epidermal homeostasis. A schematic diagram depicting the intersecting pathways and downstream effectors during Notch-induced differentiation. Notch expression and/or signaling in epidermal keratinocytes are promoted by p53 and antagonized by AP-1, which represses p53 expression. Notch also represses AP-1 activity, suggesting that the Notch and AP-1 pathways are mutually antagonistic. Notch signaling subsequently promotes cell-cycle arrest of progenitor cells in the basal layer by repressing p63 and by inducing the expression of the cell-cycle inhibitor CDKN1a/p21. Differentiation is promoted by the induction of factors including IRF6 and the Hes/Hey family of transcriptional repressors. Notch also promotes RA signaling by inducing the expression of retinol-binding proteins such as CRABP2, FABP5, and CRBP-1. Activation of the RA pathway promotes the differentiation of the epidermal epithelium.
